Members of one enzyme class:

- unspecific peroxygenase. RH + H2O2 = ROH + H2O
- myeloperoxidase. chloride + H2O2 + H(+) = hypochlorous acid + H2O
- plant seed peroxygenase. RH + ROOH = ROH + ROH
- fatty-acid peroxygenase. (1) a 1,2-saturated fatty acid + H2O2 = a 2-hydroxy fatty acid + H2O. (2) a 2,3-saturated fatty acid + H2O2 = a 3-hydroxy fatty acid + H2O
- 3-methyl-L-tyrosine peroxygenase. 3-methyl-L-tyrosine + H2O2 = 5-hydroxy-3-methyl-L-tyrosine + H2O
- L-tyrosine peroxygenase. L-tyrosine + H2O2 = L-dopa + H2O
- torosachrysone-coupling peroxygenase. 2 (R)-torosachrysone + H2O2 = phlegmacin + 2 H2O + H(+)
- L-tryptophan 5-peroxygenase. L-tryptophan + H2O2 = 5-hydroxy-L-tryptophan + H2O

These make up enzyme class EC 1.11.2.-: Oxidoreductases > Acting on a peroxide as acceptor > With H2O2 as acceptor, one oxygen atom of which is incorporated into the product.
